UBA6 (Homo sapiens): relations recorded in Comparative Toxicogenomics Database
Pathway Commons computed the links between genes from records about chemicals. Many just mean that two genes share a chemical or a treatment in the cited papers.

UBA6 has its expression controlled by FGF2 [PMID 37664457].
UBA6 has its state changed by OGA.
UBA6 is affected by 17beta-hydroxy-17-methylestra-4,9,11-trien-3-one [PMID 17152098]; 2,2',4,4'-Tetrabromodiphenyl ether [PMID 31675489]; 2,3,7,8-tetrachlorodibenzodioxine [PMID 22574217]; 2-methylcholine [PMID 21179406]; 4-phenylbutyric acid [PMID 14583596]; Arsenic [PMID 32525701]; aflatoxin B1 [PMID 27153756]; aristolochic acid A [PMID 33212167]; cadmium atom [PMID 23369406]; caffeine [PMID 35688186]; chloropicrin [PMID 28476498]; cisplatin [PMID 27392435]; copper(II) sulfate [PMID 19549813]; cyclosporin A [PMID 20106945]; dicrotophos [PMID 28302478]; enzyme inhibitor [PMID 23301498]; ivermectin [PMID 32959892]; mercury dichloride [PMID 27188386]; nickel atom [PMID 25583101]; paracetamol [PMID 21420995]; temozolomide [PMID 31758290]; testosterone [PMID 33359661]; torcetrapib [PMID 23228038]; valproic acid [PMID 23179753]; vorinostat [PMID 27188386].